MNXR178601: RXNQT-4147.c

Reaction: beta-D-hamamelose (MNXM491958) + 2 phosphate (MNXM9) = HBP (MNXM526193) + 2 H2O (WATER)
Not balanced or not checked.
Compounds:
- beta-D-hamamelose (MNXM491958; chebi:28994), C6H12O6, charge 0, SMILES OC[C@]1(O)[C@H](O)OC[C@@H](O)[C@H]1O
- phosphate (MNXM9; chebi:43474), HO4P, charge -2, SMILES [H]OP(=O)([O-])[O-]
- HBP (MNXM526193; seedM:cpd29096)
- H2O (WATER; mnx:WATER), H2O, charge 0, SMILES [H]O[H]

The same reaction in each source database:
- ModelSEED rxn28904 (RXNQT-4147.c): 2 H2O + HBP = 2 Phosphate + 4 H+ + hamamelose
